Methylnitronitrosoguanidine
Cricetulus griseus, Comparative Toxicogenomics Database, MeSH D008769

Methylnitronitrosoguanidine results in increased phosphorylation of protein:
- H2AX (PMID 24743697)

Effects on cell and tissue processes:
- Methylnitronitrosoguanidine results in increased DNA modification, in CHO Cells (PMID 33562002)
